Lipopolysaccharides (part 24 of 46)
Homo sapiens, Comparative Toxicogenomics Database, MeSH D008070

- [S-(1,2-dichlorovinyl)cysteine co-treated with Lipopolysaccharides] results in decreased expression of LPAR5 mRNA (PMID 35811015)
- [S-(1,2-dichlorovinyl)cysteine affects the susceptibility to Lipopolysaccharides] which results in increased expression of LPCAT4 mRNA (PMID 35811015)
- [S-(1,2-dichlorovinyl)cysteine co-treated with Lipopolysaccharides] results in decreased expression of LPCAT4 mRNA (PMID 35811015)
- [Lipopolysaccharides co-treated with Resveratrol] results in decreased expression of LPGAT1 mRNA (PMID 26667767)
- [S-(1,2-dichlorovinyl)cysteine affects the susceptibility to Lipopolysaccharides] which results in increased expression of LPL mRNA (PMID 35811015)
- [S-(1,2-dichlorovinyl)cysteine co-treated with Lipopolysaccharides] results in decreased expression of LPL mRNA (PMID 35811015)
- [S-(1,2-dichlorovinyl)cysteine affects the susceptibility to Lipopolysaccharides] which results in increased expression of LPO mRNA (PMID 35811015)
- [S-(1,2-dichlorovinyl)cysteine affects the susceptibility to Lipopolysaccharides] which results in increased expression of LPP-AS1 mRNA (PMID 35811015)
- [S-(1,2-dichlorovinyl)cysteine co-treated with Lipopolysaccharides] results in increased expression of LPP-AS1 mRNA (PMID 35811015)
- [S-(1,2-dichlorovinyl)cysteine affects the susceptibility to Lipopolysaccharides] which results in increased expression of LRATD2 mRNA (PMID 35811015)
- [S-(1,2-dichlorovinyl)cysteine co-treated with Lipopolysaccharides] results in decreased expression of LRATD2 mRNA (PMID 35811015)
- [S-(1,2-dichlorovinyl)cysteine affects the susceptibility to Lipopolysaccharides] which results in increased expression of LRFN5 mRNA (PMID 35811015)
- [S-(1,2-dichlorovinyl)cysteine affects the susceptibility to Lipopolysaccharides] which results in increased expression of LRIG1 mRNA (PMID 35811015)
- [S-(1,2-dichlorovinyl)cysteine affects the susceptibility to Lipopolysaccharides] which results in increased expression of LRIG3 mRNA (PMID 35811015)
- [S-(1,2-dichlorovinyl)cysteine affects the susceptibility to Lipopolysaccharides] which results in increased expression of LRMP mRNA (PMID 35811015)
- [S-(1,2-dichlorovinyl)cysteine co-treated with Lipopolysaccharides] results in decreased expression of LRMP mRNA (PMID 35811015)
- [S-(1,2-dichlorovinyl)cysteine affects the susceptibility to Lipopolysaccharides] which results in increased expression of LRP1-AS mRNA (PMID 35811015)
- [S-(1,2-dichlorovinyl)cysteine affects the susceptibility to Lipopolysaccharides] which results in increased expression of LRP1B mRNA (PMID 35811015)
- [S-(1,2-dichlorovinyl)cysteine co-treated with Lipopolysaccharides] results in increased expression of LRP2BP mRNA (PMID 35811015)
- S-(1,2-dichlorovinyl)cysteine inhibits the reaction [Lipopolysaccharides results in increased expression of LRRC15 mRNA] (PMID 35811015)
- [S-(1,2-dichlorovinyl)cysteine co-treated with Lipopolysaccharides] results in decreased expression of LRRC2 mRNA (PMID 35811015)
- [S-(1,2-dichlorovinyl)cysteine affects the susceptibility to Lipopolysaccharides] which results in increased expression of LRRC20 mRNA (PMID 35811015)
- [S-(1,2-dichlorovinyl)cysteine co-treated with Lipopolysaccharides] results in decreased expression of LRRC20 mRNA (PMID 35811015)
- [S-(1,2-dichlorovinyl)cysteine affects the susceptibility to Lipopolysaccharides] which results in increased expression of LRRC25 mRNA (PMID 35811015)
- [S-(1,2-dichlorovinyl)cysteine co-treated with Lipopolysaccharides] results in decreased expression of LRRC25 mRNA (PMID 35811015)
- [S-(1,2-dichlorovinyl)cysteine co-treated with Lipopolysaccharides] results in increased expression of LRRC32 mRNA (PMID 35811015)
- S-(1,2-dichlorovinyl)cysteine inhibits the reaction [Lipopolysaccharides results in increased expression of LRRC32 mRNA] (PMID 35811015)
- [S-(1,2-dichlorovinyl)cysteine affects the susceptibility to Lipopolysaccharides] which results in increased expression of LRRC34 mRNA (PMID 35811015)
- [S-(1,2-dichlorovinyl)cysteine co-treated with Lipopolysaccharides] results in decreased expression of LRRC34 mRNA (PMID 35811015)
- [S-(1,2-dichlorovinyl)cysteine affects the susceptibility to Lipopolysaccharides] which results in increased expression of LRRC37A5P mRNA (PMID 35811015)
- S-(1,2-dichlorovinyl)cysteine inhibits the reaction [Lipopolysaccharides results in increased expression of LRRC38 mRNA] (PMID 35811015)
- [S-(1,2-dichlorovinyl)cysteine co-treated with Lipopolysaccharides] results in increased expression of LRRC3-DT mRNA (PMID 35811015)
- [S-(1,2-dichlorovinyl)cysteine affects the susceptibility to Lipopolysaccharides] which results in increased expression of LRRC4 mRNA (PMID 35811015)
- [S-(1,2-dichlorovinyl)cysteine affects the susceptibility to Lipopolysaccharides] which results in increased expression of LRRC45 mRNA (PMID 35811015)
- [S-(1,2-dichlorovinyl)cysteine affects the susceptibility to Lipopolysaccharides] which results in increased expression of LRRC53 mRNA (PMID 35811015)
- [S-(1,2-dichlorovinyl)cysteine affects the susceptibility to Lipopolysaccharides] which results in increased expression of LRRC7 mRNA (PMID 35811015)
- [S-(1,2-dichlorovinyl)cysteine co-treated with Lipopolysaccharides] results in increased expression of LRRC7 mRNA (PMID 35811015)
- [S-(1,2-dichlorovinyl)cysteine affects the susceptibility to Lipopolysaccharides] which results in increased expression of LRRC74B mRNA (PMID 35811015)
- [S-(1,2-dichlorovinyl)cysteine co-treated with Lipopolysaccharides] results in increased expression of LRRC74B mRNA (PMID 35811015)
- [S-(1,2-dichlorovinyl)cysteine affects the susceptibility to Lipopolysaccharides] which results in increased expression of LRRC77P mRNA (PMID 35811015)
- [S-(1,2-dichlorovinyl)cysteine co-treated with Lipopolysaccharides] results in decreased expression of LRRC77P mRNA (PMID 35811015)
- [S-(1,2-dichlorovinyl)cysteine affects the susceptibility to Lipopolysaccharides] which results in increased expression of LRRC8C mRNA (PMID 35811015)
- [S-(1,2-dichlorovinyl)cysteine co-treated with Lipopolysaccharides] results in decreased expression of LRRC8C mRNA (PMID 35811015)
- [S-(1,2-dichlorovinyl)cysteine co-treated with Lipopolysaccharides] results in decreased expression of LRRC8C-DT mRNA (PMID 35811015)
- [S-(1,2-dichlorovinyl)cysteine co-treated with Lipopolysaccharides] results in decreased expression of LRRC8E mRNA (PMID 35811015)
- [S-(1,2-dichlorovinyl)cysteine affects the susceptibility to Lipopolysaccharides] which results in increased expression of LRRIQ1 mRNA (PMID 35811015)
- [S-(1,2-dichlorovinyl)cysteine co-treated with Lipopolysaccharides] results in increased expression of LRRIQ1 mRNA (PMID 35811015)
- [S-(1,2-dichlorovinyl)cysteine affects the susceptibility to Lipopolysaccharides] which results in increased expression of LRRIQ3 mRNA (PMID 35811015)
- [S-(1,2-dichlorovinyl)cysteine affects the susceptibility to Lipopolysaccharides] which results in increased expression of LRRK2 mRNA (PMID 35811015)
- [S-(1,2-dichlorovinyl)cysteine co-treated with Lipopolysaccharides] results in decreased expression of LRRK2 mRNA (PMID 35811015)
- [S-(1,2-dichlorovinyl)cysteine affects the susceptibility to Lipopolysaccharides] which results in increased expression of LRRK2-DT mRNA (PMID 35811015)
- [S-(1,2-dichlorovinyl)cysteine co-treated with Lipopolysaccharides] results in decreased expression of LRRK2-DT mRNA (PMID 35811015)
- [S-(1,2-dichlorovinyl)cysteine affects the susceptibility to Lipopolysaccharides] which results in increased expression of LRRN1 mRNA (PMID 35811015)
- [S-(1,2-dichlorovinyl)cysteine co-treated with Lipopolysaccharides] results in increased expression of LRRN1 mRNA (PMID 35811015)
- [S-(1,2-dichlorovinyl)cysteine affects the susceptibility to Lipopolysaccharides] which results in increased expression of LRRN3 mRNA (PMID 35811015)
- [S-(1,2-dichlorovinyl)cysteine affects the susceptibility to Lipopolysaccharides] which results in increased expression of LRRTM3 mRNA (PMID 35811015)
- [S-(1,2-dichlorovinyl)cysteine co-treated with Lipopolysaccharides] results in increased expression of LRRTM3 mRNA (PMID 35811015)
- [S-(1,2-dichlorovinyl)cysteine co-treated with Lipopolysaccharides] results in increased expression of LSMEM1 mRNA (PMID 35811015)
- [Acetaminophen co-treated with Lipopolysaccharides] affects the expression of LTA mRNA (PMID 31059760)
- [S-(1,2-dichlorovinyl)cysteine affects the susceptibility to Lipopolysaccharides] which results in increased expression of LTA mRNA (PMID 35811015)
- [S-(1,2-dichlorovinyl)cysteine co-treated with Lipopolysaccharides] results in increased expression of LTA mRNA (PMID 35811015)
- [usnic acid co-treated with Lipopolysaccharides] results in decreased expression of LTA mRNA (PMID 22777745)
- [Acetaminophen co-treated with Lipopolysaccharides] results in increased expression of LTB mRNA (PMID 31059760)
- parthenolide inhibits the reaction [Lipopolysaccharides results in decreased expression of LTC4S mRNA] (PMID 12574384)
- TLR4 protein affects the reaction [Lipopolysaccharides results in decreased expression of LTC4S mRNA] (PMID 12574384)
- Thalidomide inhibits the reaction [Lipopolysaccharides results in increased secretion of LTF protein] (PMID 11302825)
- [Lipopolysaccharides co-treated with Resveratrol] results in decreased expression of LUM mRNA (PMID 26667767)
- [S-(1,2-dichlorovinyl)cysteine affects the susceptibility to Lipopolysaccharides] which results in increased expression of LUM mRNA (PMID 35811015)
- [S-(1,2-dichlorovinyl)cysteine affects the susceptibility to Lipopolysaccharides] which results in increased expression of LUZP2 mRNA (PMID 35811015)
- [S-(1,2-dichlorovinyl)cysteine co-treated with Lipopolysaccharides] results in increased expression of LUZP2 mRNA (PMID 35811015)
- [S-(1,2-dichlorovinyl)cysteine affects the susceptibility to Lipopolysaccharides] which results in increased expression of LY6E mRNA (PMID 35811015)
- [S-(1,2-dichlorovinyl)cysteine co-treated with Lipopolysaccharides] results in increased expression of LY6K mRNA (PMID 35811015)
- [S-(1,2-dichlorovinyl)cysteine affects the susceptibility to Lipopolysaccharides] which results in increased expression of LY86-AS1 mRNA (PMID 35811015)
- [S-(1,2-dichlorovinyl)cysteine co-treated with Lipopolysaccharides] results in increased expression of LY86-AS1 mRNA (PMID 35811015)
- [S-(1,2-dichlorovinyl)cysteine affects the susceptibility to Lipopolysaccharides] which results in increased expression of LY9 mRNA (PMID 35811015)
- [S-(1,2-dichlorovinyl)cysteine co-treated with Lipopolysaccharides] results in decreased expression of LY9 mRNA (PMID 35811015)
- 1-(3,4-dihydroxyphenyl)-3-(2-methoxyphenyl)prop-2-en-1-one inhibits the reaction [Lipopolysaccharides binds to LY96 protein] (PMID 28063877)
- Lipopolysaccharides binds to [TLR4 protein binds to LY96 protein] (PMID 26037075)
- LY96 exon mutant form results in decreased susceptibility to Lipopolysaccharides (PMID 16367934)
- LY96 protein mutant form results in decreased susceptibility to Lipopolysaccharides (PMID 16367934)
- [LY96 protein results in increased expression of TLR4 mRNA] which results in increased susceptibility to Lipopolysaccharides (PMID 20700758)
- procyanidin B1 inhibits the reaction [Lipopolysaccharides results in increased expression of LY96 mRNA] (PMID 26037075)
- [S-(1,2-dichlorovinyl)cysteine affects the susceptibility to Lipopolysaccharides] which results in increased expression of LYL1 mRNA (PMID 35811015)
- [S-(1,2-dichlorovinyl)cysteine co-treated with Lipopolysaccharides] results in decreased expression of LYL1 mRNA (PMID 35811015)
- [S-(1,2-dichlorovinyl)cysteine affects the susceptibility to Lipopolysaccharides] which results in increased expression of LYN mRNA (PMID 35811015)
- [S-(1,2-dichlorovinyl)cysteine co-treated with Lipopolysaccharides] results in increased expression of LYN mRNA (PMID 35811015)
- [S-(1,2-dichlorovinyl)cysteine co-treated with Lipopolysaccharides] results in decreased expression of LYNX1 mRNA (PMID 35811015)
- [S-(1,2-dichlorovinyl)cysteine affects the susceptibility to Lipopolysaccharides] which results in increased expression of LYPLAL1-DT mRNA (PMID 35811015)
- [Acetaminophen co-treated with Lipopolysaccharides] affects the expression of LYRM4 mRNA (PMID 31059760)
- [S-(1,2-dichlorovinyl)cysteine affects the susceptibility to Lipopolysaccharides] which results in increased expression of LYSMD2 mRNA (PMID 35811015)
- [S-(1,2-dichlorovinyl)cysteine affects the susceptibility to Lipopolysaccharides] which results in increased expression of LYVE1 mRNA (PMID 35811015)
- [S-(1,2-dichlorovinyl)cysteine co-treated with Lipopolysaccharides] results in decreased expression of LYVE1 mRNA (PMID 35811015)
- [NAT10 protein affects the susceptibility to Lipopolysaccharides] which affects the expression of M6PR mRNA (PMID 35877022)
- [S-(1,2-dichlorovinyl)cysteine affects the susceptibility to Lipopolysaccharides] which results in increased expression of MAATS1 mRNA (PMID 35811015)
- [S-(1,2-dichlorovinyl)cysteine co-treated with Lipopolysaccharides] results in increased expression of MAATS1 mRNA (PMID 35811015)
- [S-(1,2-dichlorovinyl)cysteine affects the susceptibility to Lipopolysaccharides] which results in increased expression of MACC1 mRNA (PMID 35811015)
- [S-(1,2-dichlorovinyl)cysteine co-treated with Lipopolysaccharides] results in increased expression of MACC1 mRNA (PMID 35811015)
- Plant Extracts affects the reaction [Lipopolysaccharides affects the expression of MAD2L1 mRNA] (PMID 28070326)
- [S-(1,2-dichlorovinyl)cysteine affects the susceptibility to Lipopolysaccharides] which results in increased expression of MAF mRNA (PMID 35811015)
- [S-(1,2-dichlorovinyl)cysteine co-treated with Lipopolysaccharides] results in decreased expression of MAF mRNA (PMID 35811015)
- [S-(1,2-dichlorovinyl)cysteine co-treated with Lipopolysaccharides] results in increased expression of MAFA mRNA (PMID 35811015)
- [NAT10 protein affects the susceptibility to Lipopolysaccharides] which affects the expression of MAGEA4 mRNA (PMID 35877022)
- [S-(1,2-dichlorovinyl)cysteine affects the susceptibility to Lipopolysaccharides] which results in increased expression of MAGEB1 mRNA (PMID 35811015)
- [S-(1,2-dichlorovinyl)cysteine co-treated with Lipopolysaccharides] results in increased expression of MAGEB1 mRNA (PMID 35811015)
- [S-(1,2-dichlorovinyl)cysteine affects the susceptibility to Lipopolysaccharides] which results in increased expression of MAK mRNA (PMID 35811015)
- [Lipopolysaccharides co-treated with Resveratrol] results in decreased expression of MAK16 mRNA (PMID 26667767)
- [S-(1,2-dichlorovinyl)cysteine affects the susceptibility to Lipopolysaccharides] which results in increased expression of MAMLD1 mRNA (PMID 35811015)
- [S-(1,2-dichlorovinyl)cysteine affects the susceptibility to Lipopolysaccharides] which results in increased expression of MAN1C1 mRNA (PMID 35811015)
- [S-(1,2-dichlorovinyl)cysteine co-treated with Lipopolysaccharides] results in decreased expression of MAN1C1 mRNA (PMID 35811015)
- [S-(1,2-dichlorovinyl)cysteine affects the susceptibility to Lipopolysaccharides] which results in increased expression of MANEA-DT mRNA (PMID 35811015)
- [S-(1,2-dichlorovinyl)cysteine affects the susceptibility to Lipopolysaccharides] which results in increased expression of MANSC1 mRNA (PMID 35811015)
- [S-(1,2-dichlorovinyl)cysteine co-treated with Lipopolysaccharides] results in decreased expression of MANSC1 mRNA (PMID 35811015)
- [S-(1,2-dichlorovinyl)cysteine affects the susceptibility to Lipopolysaccharides] which results in increased expression of MAP1A mRNA (PMID 35811015)
- [S-(1,2-dichlorovinyl)cysteine affects the susceptibility to Lipopolysaccharides] which results in increased expression of MAP1B mRNA (PMID 35811015)
- [S-(1,2-dichlorovinyl)cysteine co-treated with Lipopolysaccharides] results in increased expression of MAP1B mRNA (PMID 35811015)
- [NAT10 protein affects the susceptibility to Lipopolysaccharides] which affects the expression of MAP2K3 mRNA (PMID 35877022)
- [S-(1,2-dichlorovinyl)cysteine affects the susceptibility to Lipopolysaccharides] which results in increased expression of MAP2K3 mRNA (PMID 35811015)
- MYD88 protein promotes the reaction [Lipopolysaccharides results in increased phosphorylation of MAP2K4 protein] (PMID 21112663)
- TLR2 protein promotes the reaction [Lipopolysaccharides results in increased phosphorylation of MAP2K4 protein] (PMID 21112663)
- S-(1,2-dichlorovinyl)cysteine inhibits the reaction [Lipopolysaccharides results in decreased expression of MAP2K4P1 mRNA] (PMID 35811015)
- [NAT10 protein affects the susceptibility to Lipopolysaccharides] which affects the expression of MAP3K14 mRNA (PMID 35877022)
- [S-(1,2-dichlorovinyl)cysteine affects the susceptibility to Lipopolysaccharides] which results in increased expression of MAP3K5 mRNA (PMID 35811015)
- [S-(1,2-dichlorovinyl)cysteine affects the susceptibility to Lipopolysaccharides] which results in increased expression of MAP3K5-AS1 mRNA (PMID 35811015)
- [S-(1,2-dichlorovinyl)cysteine co-treated with Lipopolysaccharides] results in increased expression of MAP3K5-AS1 mRNA (PMID 35811015)
- [S-(1,2-dichlorovinyl)cysteine affects the susceptibility to Lipopolysaccharides] which results in increased expression of MAP3K8 mRNA (PMID 35811015)
- [S-(1,2-dichlorovinyl)cysteine co-treated with Lipopolysaccharides] results in increased expression of MAP3K8 mRNA (PMID 35811015)
- 1,6-hexamethylene diisocyanate promotes the reaction [Lipopolysaccharides results in increased phosphorylation of MAPK1 protein] (PMID 27129696)
- 2-(1,3-benzodioxol-5-yl)-N-(5-methyl-4-(1-(2-methylbenzoyl)-2,3-dihydroindol-5-yl)-1,3-thiazol-2-yl)acetamide inhibits the reaction [liensinine inhibits the reaction [Lipopolysaccharides results in increased phosphorylation of MAPK1 protein]] (PMID 38692452)
- 2-(2-amino-3-methoxyphenyl)-4H-1-benzopyran-4-one inhibits the reaction [Lipopolysaccharides results in increased phosphorylation of MAPK1 protein] (PMID 22226621)
- 2,3-bis(3'-hydroxybenzyl)butyrolactone inhibits the reaction [Lipopolysaccharides results in increased phosphorylation of MAPK1 protein] (PMID 29740324)
- 7-Ala-angiotensin (1-7) inhibits the reaction [diminazene aceturate inhibits the reaction [Lipopolysaccharides results in increased phosphorylation of MAPK1 protein]] (PMID 26862037)
- acetovanillone inhibits the reaction [[Lipopolysaccharides results in increased abundance of Reactive Oxygen Species] which results in increased phosphorylation of MAPK1 protein] (PMID 21391979)
- acetovanillone inhibits the reaction [Lipopolysaccharides results in increased phosphorylation of MAPK1 protein] (PMID 24967690)
- Acetylcysteine inhibits the reaction [[Lipopolysaccharides results in increased abundance of Reactive Oxygen Species] which results in increased phosphorylation of MAPK1 protein] (PMID 21391979)
- arctigenin inhibits the reaction [Lipopolysaccharides results in increased phosphorylation of MAPK1 protein] (PMID 29740324)
- Berberine inhibits the reaction [Lipopolysaccharides results in increased phosphorylation of MAPK1 protein] (PMID 40010574)
- CRT 0066101 inhibits the reaction [Lipopolysaccharides results in increased phosphorylation of MAPK1 protein] (PMID 37182445)
- diminazene aceturate inhibits the reaction [Lipopolysaccharides results in increased phosphorylation of MAPK1 protein] (PMID 26862037)
- diphenyleneiodonium inhibits the reaction [[Lipopolysaccharides results in increased abundance of Reactive Oxygen Species] which results in increased phosphorylation of MAPK1 protein] (PMID 21391979)
- eupafolin inhibits the reaction [Lipopolysaccharides results in increased phosphorylation of MAPK1 protein] (PMID 24967690)
- Fluorescein-5-isothiocyanate inhibits the reaction [Lipopolysaccharides results in increased phosphorylation of MAPK1 protein] (PMID 27129696)
- Genistein inhibits the reaction [Lipopolysaccharides affects the localization of and results in increased phosphorylation of MAPK1 protein] (PMID 10653605)
- geranylgeranyl pyrophosphate inhibits the reaction [Simvastatin inhibits the reaction [Lipopolysaccharides results in increased phosphorylation of MAPK1 protein]] (PMID 18625914)
- glucosamine 6-O-sulfate inhibits the reaction [Lipopolysaccharides results in increased phosphorylation of MAPK1 protein] (PMID 21877189)
- Glucosamine inhibits the reaction [Lipopolysaccharides results in increased phosphorylation of MAPK1 protein] (PMID 20307528)
- herbimycin inhibits the reaction [Lipopolysaccharides affects the localization of and results in increased phosphorylation of MAPK1 protein] (PMID 10653605)
- honokiol inhibits the reaction [Lipopolysaccharides results in increased phosphorylation of MAPK1 protein] (PMID 21147091)
- imeglimin inhibits the reaction [Lipopolysaccharides results in increased phosphorylation of MAPK1 protein] (PMID 38677784)
- liensinine inhibits the reaction [Lipopolysaccharides results in increased phosphorylation of MAPK1 protein] (PMID 38692452)
- Lipopolysaccharides affects the localization of and results in increased phosphorylation of MAPK1 protein (PMID 10653605)
- [Lipopolysaccharides results in increased abundance of Reactive Oxygen Species] which results in increased phosphorylation of MAPK1 protein (PMID 21391979)
- Lipopolysaccharides results in increased phosphorylation of and results in increased activity of MAPK1 protein (PMID 15671028)
- Particulate Matter analog affects the reaction [Lipopolysaccharides results in increased phosphorylation of MAPK1 protein] (PMID 16890772)
- PGGT1B inhibits the reaction [Lipopolysaccharides results in increased phosphorylation of MAPK1 protein] (PMID 18625914)
- phillygenin inhibits the reaction [Lipopolysaccharides results in increased phosphorylation of MAPK1 protein] (PMID 29740324)
- Plant Extracts inhibits the reaction [Lipopolysaccharides results in increased phosphorylation of MAPK1 protein] (PMID 29217270)
- Quercetin inhibits the reaction [Lipopolysaccharides results in increased phosphorylation of MAPK1 protein] (PMID 29740324)
- Resveratrol inhibits the reaction [Lipopolysaccharides results in increased phosphorylation of MAPK1 protein] (PMID 26335192)
- RHOA mutant form inhibits the reaction [Lipopolysaccharides results in increased phosphorylation of MAPK1 protein] (PMID 22226621)
- Simvastatin inhibits the reaction [Lipopolysaccharides results in increased phosphorylation of MAPK1 protein] (PMID 18625914)
- Telmisartan inhibits the reaction [Lipopolysaccharides results in increased phosphorylation of MAPK1 protein] (PMID 22124178)
- Vehicle Emissions analog affects the reaction [Lipopolysaccharides results in increased phosphorylation of MAPK1 protein] (PMID 16890772)
- Y 27632 inhibits the reaction [Lipopolysaccharides results in increased phosphorylation of MAPK1 protein] (PMID 22226621)
- [S-(1,2-dichlorovinyl)cysteine affects the susceptibility to Lipopolysaccharides] which results in increased expression of MAPK10 mRNA (PMID 35811015)
- Berberine inhibits the reaction [Lipopolysaccharides results in increased phosphorylation of MAPK11 protein] (PMID 40010574)
- Berberine inhibits the reaction [Lipopolysaccharides results in increased phosphorylation of MAPK12 protein] (PMID 40010574)
- Berberine inhibits the reaction [Lipopolysaccharides results in increased phosphorylation of MAPK13 protein] (PMID 40010574)
- Berberine inhibits the reaction [Lipopolysaccharides results in increased phosphorylation of MAPK14 protein] (PMID 40010574)
- CEP-11004 inhibits the reaction [Lipopolysaccharides results in increased phosphorylation of MAPK14 protein] (PMID 17698565)
- procyanidin B1 inhibits the reaction [Lipopolysaccharides results in increased phosphorylation of MAPK14 protein] (PMID 26037075)
- RHOA mutant form inhibits the reaction [Lipopolysaccharides results in increased phosphorylation of MAPK14 protein] (PMID 22226621)
- SB 203580 inhibits the reaction [Lipopolysaccharides results in increased phosphorylation of MAPK14 protein] (PMID 22226621)
- Telmisartan inhibits the reaction [Lipopolysaccharides results in increased phosphorylation of MAPK14 protein] (PMID 22124178)
- trichostatin A inhibits the reaction [Lipopolysaccharides results in increased phosphorylation of MAPK14 protein] (PMID 21911040)
- Y 27632 inhibits the reaction [Lipopolysaccharides results in increased phosphorylation of MAPK14 protein] (PMID 22226621)
- 1,6-hexamethylene diisocyanate promotes the reaction [Lipopolysaccharides results in increased phosphorylation of MAPK3 protein] (PMID 27129696)
- 2-(1,3-benzodioxol-5-yl)-N-(5-methyl-4-(1-(2-methylbenzoyl)-2,3-dihydroindol-5-yl)-1,3-thiazol-2-yl)acetamide inhibits the reaction [liensinine inhibits the reaction [Lipopolysaccharides results in increased phosphorylation of MAPK3 protein]] (PMID 38692452)
- 2-(2-amino-3-methoxyphenyl)-4H-1-benzopyran-4-one inhibits the reaction [Lipopolysaccharides results in increased phosphorylation of MAPK3 protein] (PMID 22226621)
- 7-Ala-angiotensin (1-7) inhibits the reaction [diminazene aceturate inhibits the reaction [Lipopolysaccharides results in increased phosphorylation of MAPK3 protein]] (PMID 26862037)
- acetovanillone inhibits the reaction [[Lipopolysaccharides results in increased abundance of Reactive Oxygen Species] which results in increased phosphorylation of MAPK3 protein] (PMID 21391979)
- acetovanillone inhibits the reaction [Lipopolysaccharides results in increased phosphorylation of MAPK3 protein] (PMID 24967690)
- Acetylcysteine inhibits the reaction [[Lipopolysaccharides results in increased abundance of Reactive Oxygen Species] which results in increased phosphorylation of MAPK3 protein] (PMID 21391979)
- Berberine inhibits the reaction [Lipopolysaccharides results in increased phosphorylation of MAPK3 protein] (PMID 40010574)
- CRT 0066101 inhibits the reaction [Lipopolysaccharides results in increased phosphorylation of MAPK3 protein] (PMID 37182445)
- diminazene aceturate inhibits the reaction [Lipopolysaccharides results in increased phosphorylation of MAPK3 protein] (PMID 26862037)
- diphenyleneiodonium inhibits the reaction [[Lipopolysaccharides results in increased abundance of Reactive Oxygen Species] which results in increased phosphorylation of MAPK3 protein] (PMID 21391979)
- eupafolin inhibits the reaction [Lipopolysaccharides results in increased phosphorylation of MAPK3 protein] (PMID 24967690)
- Fluorescein-5-isothiocyanate inhibits the reaction [Lipopolysaccharides results in increased phosphorylation of MAPK3 protein] (PMID 27129696)
- geranylgeranyl pyrophosphate inhibits the reaction [Simvastatin inhibits the reaction [Lipopolysaccharides results in increased phosphorylation of MAPK3 protein]] (PMID 18625914)
- glucosamine 6-O-sulfate inhibits the reaction [Lipopolysaccharides results in increased phosphorylation of MAPK3 protein] (PMID 21877189)
- Glucosamine inhibits the reaction [Lipopolysaccharides results in increased phosphorylation of MAPK3 protein] (PMID 20307528)
- honokiol inhibits the reaction [Lipopolysaccharides results in increased phosphorylation of MAPK3 protein] (PMID 21147091)
- imeglimin inhibits the reaction [Lipopolysaccharides results in increased phosphorylation of MAPK3 protein] (PMID 38677784)
- liensinine inhibits the reaction [Lipopolysaccharides results in increased phosphorylation of MAPK3 protein] (PMID 38692452)
- [Lipopolysaccharides results in increased abundance of Reactive Oxygen Species] which results in increased phosphorylation of MAPK3 protein (PMID 21391979)
- Lipopolysaccharides results in increased phosphorylation of and results in increased activity of MAPK3 protein (PMID 15671028)
- PGGT1B inhibits the reaction [Lipopolysaccharides results in increased phosphorylation of MAPK3 protein] (PMID 18625914)
- Plant Extracts inhibits the reaction [Lipopolysaccharides results in increased phosphorylation of MAPK3 protein] (PMID 29217270)
- Resveratrol inhibits the reaction [Lipopolysaccharides results in increased phosphorylation of MAPK3 protein] (PMID 26335192)
- RHOA mutant form inhibits the reaction [Lipopolysaccharides results in increased phosphorylation of MAPK3 protein] (PMID 22226621)
- Simvastatin inhibits the reaction [Lipopolysaccharides results in increased phosphorylation of MAPK3 protein] (PMID 18625914)
- Telmisartan inhibits the reaction [Lipopolysaccharides results in increased phosphorylation of MAPK3 protein] (PMID 22124178)
- Y 27632 inhibits the reaction [Lipopolysaccharides results in increased phosphorylation of MAPK3 protein] (PMID 22226621)
- 1,6-hexamethylene diisocyanate inhibits the reaction [Lipopolysaccharides results in increased phosphorylation of MAPK8 protein] (PMID 27129696)
- acetovanillone inhibits the reaction [[Lipopolysaccharides results in increased abundance of Reactive Oxygen Species] which results in increased phosphorylation of MAPK8 protein] (PMID 21391979)
- acetovanillone inhibits the reaction [Lipopolysaccharides results in increased phosphorylation of MAPK8 protein] (PMID 24967690)
- Acetylcysteine inhibits the reaction [[Lipopolysaccharides results in increased abundance of Reactive Oxygen Species] which results in increased phosphorylation of MAPK8 protein] (PMID 21391979)
- Berberine inhibits the reaction [Lipopolysaccharides results in increased phosphorylation of MAPK8 protein] (PMID 40010574)
- CEP-11004 inhibits the reaction [Lipopolysaccharides results in increased phosphorylation of MAPK8 protein] (PMID 17698565)
- CRT 0066101 inhibits the reaction [Lipopolysaccharides results in increased phosphorylation of MAPK8 protein] (PMID 37182445)
